MNXR120221: reaction in the MetaNetX namespace

Reaction: a dolichyl beta-D-glucosyl phosphate [side 1] = a dolichyl beta-D-glucosyl phosphate [side 2]
Mass and charge balanced. Transport between compartments.

The same reaction in each source database:
- MetaCyc RXN-16593: a dolichyl beta-D-glucosyl phosphate [inside] => a dolichyl beta-D-glucosyl phosphate [outside]
- ModelSEED rxn42519: CPD-166 [inside] = CPD-166 [outside]
